carbazole
Homo sapiens, Comparative Toxicogenomics Database, MeSH C041514

Interactions in context:
- carbazole binds to and results in increased activity of AHR protein (PMID 28186253)
